Retn: innate immunity interactions
Curated in InnateDB. Organism: Mus musculus.

- FOXO1 directly interacts with Retn promoter (direct interaction; Retn DNA). electrophoretic mobility shift assay, PMID 24291305
- Foxo1 physically associates with Retn promoter (physical association; Retn DNA). chromatin immunoprecipitation assay, fibroblast, embryonic fibroblast cell line, PMID 24291305